MNXR109995: type 1 galactoside alpha-(1,2)-fucosyltransferase

Reaction: GDP + Type IIIH glycolipid = GDP-L-fucose + Gal-TypeIIA glycolipid
Not balanced or not checked.
Compounds:
- GDP (MNXM1103287; keggG:G10620)
- Type IIIH glycolipid (MNXM728048; keggG:G00058)
- GDP-L-fucose (MNXM731357; keggG:G10615)
- Gal-TypeIIA glycolipid (MNXM9276; keggG:G00057)
EC numbers: 2.4.1.69 (type 1 galactoside alpha-(1,2)-fucosyltransferase)

The same reaction in each source database:
- KEGG R06031: GDP-L-fucose + Gal-TypeIIA glycolipid <=> GDP + Type IIIH glycolipid
